Pathway figure: STRING analysis of habenular proteins with increased levels after (−)-menthol exposure
Paper: Protein profiling in the habenula after chronic (–)-menthol exposure in mice. Matthew J. Mulcahy, et al. J Neurochem. ;158(6):1345-1358. PMC8577691, F3
Possible Homo sapiens genes, matched automatically to the figure's text: NF1, PSMC6, UBE3A, PSMD7, RNF123, PSMD14, ANAPC2, PSMD3, CCT6A, NEDD4, AP1G1, TCP1, CCT3, PAICS, STAM, PCBD1, TPH2, SPR, COPS7A, PPP5C, DNAJC5, TAOK1, XPO1, KPNB1, CETN2, GAD2, BRAF, TUBGCP2, CTPS2, TUBA4A, TUBGCP6, ALDOA, DCTN1, SEC31A, SEC24C, NUDT2, TRAPPC13, TRAPPC2, TRAPPC1, GLA, FASN
Possible Mus musculus genes, matched automatically to the figure's text: Nf1, Psmc6, Ube3a, Psmd7, Rnf123, Psmd14, Anapc2, Psmd3, Cct6a, Nedd4, Ap1g1, Tcp1, Cct3, Paics, Stam, Pcbd1, Tph2, Spr, Cops7a, Ppp5c, Dnajc5, Taok1, Xpo1, Kpnb1, Cetn2, Gad2, Braf, Tubgcp2, Ctps2, Tuba4a, Tubgcp6, Aldoa, Dctn1, Sec31a, Sec24c, Nudt2, Trappc13, Trappc2, Trappc1, Gla, Fasn

Caption: 204 proteins were identified with increased levels after (−)-menthol exposure. Proteins were considered only if they were identified in all five biological replicates. Highlighted are the pathway or ontologies. Only interactions with interaction score of ≥0.9 are shown. The following select enriched pathways/ontologies are shown: Adaptive immune response (red), membrane trafficking (blue), and lysosome vesicle biogenesis.
